A lipid-related gene of Mus musculus (LIPID MAPS Proteome Database).

Function: Receptor that mediates the recognition, internalization and degradation of oxidatively modified low density lipoprotein (oxLDL) by vascular endothelial cells. OxLDL is a marker of atherosclerosis that induces vascular endothelial cell activation and dysfunction, resulting in pro-inflammatory responses, pro- oxidative conditions and apoptosis. Its association with oxLDL induces the activation of NF-kappa-B through an increased production of intracellular reactive oxygen and a variety of pro- atherogenic cellular responses including a reduction of nitric oxide (NO) release, monocyte adhesion and apoptosis. In addition to binding oxLDL, it acts as a receptor for the HSP70 protein involved in antigen cross-presentation to naive T-cells in dendritic cells, thereby participating in cell-mediated antigen cross-presentation. Also involved in inflammatory process, by acting as a leukocyte-adhesion molecule at the vascular interface in endotoxin-induced inflammation. Also acts as a receptor for advanced glycation end (AGE) products, activated platelets, monocytes, apoptotic cells and both Gram-negative and Gram- positive bacteria (By similarity). {ECO:0000250}.
Ptm: N-glycosylated. {ECO:0000250}.
Similarity: Contains 1 C-type lectin domain. {ECO:0000255 PROSITE- ProRule:PRU00040}.
Subcellular Location: Cell membrane {ECO:0000250}; Lipid-anchor {ECO:0000250}. Cell membrane {ECO:0000250}; Single-pass type II membrane protein {ECO:0000250}. Membrane raft {ECO:0000250}. Secreted {ECO:0000250}. Note=A secreted form also exists. Localization to membrane rafts requires palmitoylation (By similarity). {ECO:0000250}.
Subunit: Homodimer; disulfide-linked. May form a hexamer composed of 3 homodimers. Interacts with HSP70 (By similarity). {ECO:0000250}.
KEGG pathways: Phagosome; PPAR signaling pathway
Reactome pathways: Cell surface interactions at the vascular wall; Hemostasis
GO function: carbohydrate binding (IEA); low-density lipoprotein receptor activity (IDA)
GO process: cell death (IEA); immune system process (IEA); inflammatory response (IEA); leukocyte cell-cell adhesion (IEA); lipoprotein metabolic process (IEA); receptor-mediated endocytosis (IDA); response to hydrogen peroxide (IEA)
GO component: extracellular vesicular exosome (IEA); extrinsic component of plasma membrane (TAS); integral component of membrane (IEA); nucleus (IEA); receptor complex (ISO)
Domains: C-type_lectin; C-type_lectin-like; C-type_lectin_fold

Together, these records describe Olr1, oxidized low density lipoprotein (lectin-like) receptor 1 (Mus musculus).